S-adenosylmethioninamine biosynthesis in Alkalilimnicola ehrlichii (strain ATCC BAA-1101 / DSM 17681 / MLHE-1)

Class: Amine and polyamine biosynthesis

Sub-pathway: S-adenosylmethioninamine from S-adenosyl-L-methionine
Step 1 of 1: S-adenosylmethionine decarboxylase proenzyme, gene speD (Mlg_2244), UniProt Q0A6F1, EC 4.1.1.50
  S-adenosyl-L-methionine + H(+) = S-adenosyl 3-(methylsulfanyl)propylamine + CO2 [RHEA:15981]
  Cofactors: pyruvate
  Function: Catalyzes the decarboxylation of S-adenosylmethionine to S-adenosylmethioninamine (dcAdoMet), the propylamine donor required for the synthesis of the polyamines spermine and spermidine from the diamine putrescine.
  Evidence for the pathway: by sequence model
